Pathway figure: Biphasic concentration-dependent regulation of Cav-1 gene expression and GSK-3B activity by fluoxetine in astrocytes
Paper: Biphasic Regulation of Caveolin-1 Gene Expression by Fluoxetine in Astrocytes: Opposite Effects of PI3K/AKT and MAPK/ERK Signaling Pathways on c-fos. Baoman Li, et al. Front Cell Neurosci. 2017;11:335. PMC5671492, F7
Text mining of the figure suggests these Homo sapiens genes: EGF, EGFR, SRC, GSK3B

Caption: Schematic illustration of biphasic concentration-dependent regulation of Cav-1 gene expression and GSK-3β activity by fluoxetine in astrocytes. Acute treatment with fluoxetine at low concentrations (green arrows) stimulates Src which phosphorylates EGFRs and activates PI3K/AKT signal pathway. The AKT phosphorylation by fluoxetine at low concentrations inhibits cFos gene expression, and subsequently decreases Cav-1 gene expression (chronic effects) that in turn, decreases membrane content of PTEN, induces phosphorylation and stimulation of PI3K and elevates glycogen synthase kinase 3β (GSK-3β) phosphorylation thus suppressing its activity. At higher concentrations fluoxetine (red arrows) stimulates metalloprotinase and induces shedding of growth factor which stimulates EGFRs and activates MAPK/ERK1/2 signal pathway. The ERK1/2 phosphorylation by fluoxetine at high concentrations stimulates cFos gene expression, and subsequently increases Cav-1 gene expression (chronic effects), that acts on PTEN/PI3K/AKT/GSK-3β in an inverse fashion (Summary of results in the present work and in Bai et al., ).
